Organism: Shewanellaceae
Source: RegPrecise 3
Regulator type: Transcription factor
Regulation mode: repressor
Genomes: Shewanella sp MR-4 (1 genes); Shewanella sp MR-7 (1 genes); Shewanella sp ANA-3 (1 genes); Shewanella oneidensis MR-1 (1 genes); Shewanella putrefaciens CN-32 (1 genes); Shewanella loihica PV-4 (1 genes); Shewanella baltica OS155 (1 genes); Shewanella amazonensis SB2B (1 genes); Shewanella sp W3-18-1 (1 genes); Shewanella woodyi ATCC 51908 (1 genes); Shewanella sediminis HAW-EB3 (1 genes)
Most common sites: ACTGACATGATGTTGTCAGT, ACTGACATCATGCTGTCAGT, ACTGACATGATGCTGTCAGT, ACTGACACTAGGCTGTCAGT, GCTGACACCATGTTGTCAGC, ACTGACACTATGGTGTCAGT

Regulated gene orthologs, most conserved first:
- SO1756 (Glyoxalase family protein): 11 of 11 genomes (Shewmr4_2540, Shewmr7_2607, Shewana3_2706, SO_1756, Sputcn32_1455, Shew_2543, Sbal_1562, Sama_1190, Sputw3181_2647, Swoo_3144, Ssed_2787)

Regulog: SO1758 - Shewanellaceae
Regulator family: [Other]
